EC 2.3.1.67: 1-alkylglycerophosphocholine O-acetyltransferase

Reaction catalysed:
- a 1-O-alkyl-sn-glycero-3-phosphocholine + acetyl-CoA = a 1-O-alkyl-2-acetyl-sn-glycero-3-phosphocholine + CoA
Other names: 1-alkyl-2-lysolecithin acetyltransferase; 1-alkyl-2-lyso-sn-glycero-3-phosphocholine acetyltransferase; acetyl-CoA:1-alkyl-2-lyso-sn-glycero-3-phosphocholine 2-O-acetyltransferase; acetyl-CoA:lyso-PAF acetyltransferase; acyl-CoA:1-alkyl-sn-glycero-3-phosphocholine acyltransferase; blood platelet-activating factor acetyltransferase; lyso-GPC:acetyl CoA acetyltransferase; lysoPAF:acetyl CoA acetyltransferase; lyso-platelet activating factor:acetyl-CoA acetyltransferase; lyso-platelet-activating factor:acetyl-CoA acetyltransferase; PAF acetyltransferase; platelet-activating factor acylhydrolase; platelet-activating factor-synthesizing enzyme
Class: Transferases (EC 2.-.-.-) > Acyltransferases (EC 2.3.-.-) > Transferring groups other than amino-acyl groups (EC 2.3.1.-)
Rhea reactions: a 1-O-alkyl-sn-glycero-3-phosphocholine + acetyl-CoA = a 1-O-alkyl-2-acetyl-sn-glycero-3-phosphocholine + CoA (RHEA:18461)
Pathways recorded on its proteins:
- Lipid metabolism; phospholipid metabolism (10)

Swiss-Prot proteins (10 in 6 organisms):
- Danio rerio (Zebrafish) (Brachydanio rerio): lpcat1 (Q1LWG4), lpcat2 (Q502J0)
- Homo sapiens (Human): LPCAT1 (Q8NF37), LPCAT2 (Q7L5N7)
- Mus musculus (Mouse): Lpcat1 (Q3TFD2), Lpcat2 (Q8BYI6)
- Rattus norvegicus (Rat): Lpcat1 (Q1HAQ0), Lpcat2 (P0C1Q3)
- Xenopus laevis (African clawed frog): lpcat4 (Q6DCK1)
- Xenopus tropicalis (Western clawed frog) (Silurana tropicalis): lpcat4 (Q28C60)
